Arsenic Trioxide
Channa punctata, Comparative Toxicogenomics Database, MeSH D000077237

Arsenic Trioxide results in increased activity of protein:
- CAT, GSR (PMID 28573351)
- ACHE (PMID 16916622)

Arsenic Trioxide results in decreased activity of protein:
- ACHE (PMID 16916622)

Interactions in context:
- Selenium inhibits the reaction [Arsenic Trioxide results in decreased activity of ACHE protein] (PMID 16916622)
- Plant Extracts affects the reaction [Arsenic Trioxide results in increased activity of CAT protein] (PMID 28573351)
- Plant Extracts affects the reaction [Arsenic Trioxide results in increased activity of GSR protein] (PMID 28573351)

Effects on cell and tissue processes:
- Arsenic Trioxide results in increased cell projection assembly, in Erythrocytes (PMID 28573351)
- Plant Extracts affects the reaction [Arsenic Trioxide results in increased cell projection assembly], in Erythrocytes (PMID 28573351)
- Arsenic Trioxide results in increased glutathione metabolic process, in Liver (PMID 28573351)
- [Arsenic Trioxide results in increased glutathione metabolic process] which results in decreased abundance of Glutathione, in Liver (PMID 28573351)
- Plant Extracts affects the reaction [Arsenic Trioxide results in increased glutathione metabolic process], in Liver (PMID 28573351)
- Plant Extracts affects the reaction [[Arsenic Trioxide results in increased glutathione metabolic process] which results in decreased abundance of Glutathione], in Liver (PMID 28573351)
- Arsenic Trioxide results in increased lipid oxidation, in Liver (PMID 28573351)
- [Arsenic Trioxide results in increased lipid oxidation] which results in increased abundance of Malondialdehyde, in Liver (PMID 28573351)
- Plant Extracts affects the reaction [Arsenic Trioxide results in increased lipid oxidation], in Liver (PMID 28573351)
- Plant Extracts affects the reaction [[Arsenic Trioxide results in increased lipid oxidation] which results in increased abundance of Malondialdehyde], in Liver (PMID 28573351)
- Arsenic Trioxide results in decreased nuclear membrane organization, in Erythrocytes (PMID 28573351)
- Plant Extracts affects the reaction [Arsenic Trioxide results in decreased nuclear membrane organization], in Erythrocytes (PMID 28573351)
- Arsenic Trioxide results in increased positive regulation of glutathione peroxidase activity, in Liver (PMID 28573351)
- Plant Extracts affects the reaction [Arsenic Trioxide results in increased positive regulation of glutathione peroxidase activity], in Liver (PMID 28573351)
- Arsenic Trioxide results in increased positive regulation of hydrogen peroxide biosynthetic process, in Liver (PMID 28573351)
- Plant Extracts affects the reaction [Arsenic Trioxide results in increased positive regulation of hydrogen peroxide biosynthetic process], in Liver (PMID 28573351)
- Arsenic Trioxide results in increased positive regulation of superoxide dismutase activity, in Liver (PMID 28573351)
- Plant Extracts affects the reaction [Arsenic Trioxide results in increased positive regulation of superoxide dismutase activity], in Liver (PMID 28573351)
